Pathway: tricarboxylic acid cycle
Organism: Pelobacter propionicus (strain DSM 2379 / NBRC 103807 / OttBd1)

Class: Carbohydrate metabolism

Sub-pathway: succinate from succinyl-CoA (ligase route)
Step 1 of 1: Succinate--CoA ligase [ADP-forming] subunit beta, gene sucC (Ppro_1716), UniProt A1APQ8, EC 6.2.1.5
  succinyl-CoA + ADP + phosphate => succinate + ATP + CoA [RHEA:17661]
  succinyl-CoA + GDP + phosphate => GTP + succinate + CoA [RHEA:22120]
  Cofactors: Mg(2+)
  Function: Succinyl-CoA synthetase functions in the citric acid cycle (TCA), coupling the hydrolysis of succinyl-CoA to the synthesis of either ATP or GTP and thus represents the only step of substrate-level phosphorylation in the TCA. The beta subunit provides nucleotide specificity of the enzyme and binds the substrate succinate, while the binding sites for coenzyme A and phosphate are found in the alpha subunit.
  Evidence for the pathway: by sequence model
